Receptor: TGFBR2+ACVR1
Organism: Homo sapiens

Ligands in cell-cell communication lists:
1. TGFB1 (Transforming growth factor beta-1 proprotein): listed by CellPhoneDB v5; Signaling by Transforming growth factor; ligand-receptor
2. TGFB2 (Transforming growth factor beta-2 proprotein): listed by CellPhoneDB v5; Signaling by Transforming growth factor; ligand-receptor
3. TGFB3 (Transforming growth factor beta-3 proprotein): listed by CellPhoneDB v5; Signaling by Transforming growth factor; ligand-receptor